methylglyoxal degradation IV

Source: MetaCyc pathway diagram

Processes:
1. methylglyoxal + NADPH + H+ => NADP+ + (S)-lactaldehyde
   catalysed by: methylglyoxal reductase (NADPH-dependent) (needs or is activated by L-dithiothreitol, glutathione, 2-mercaptoethanol) (inhibited by p-chloromercuribenzoate, Zn2+, Ni2+, Cu2+, Co2+)
2. H2O + NAD+ + (S)-lactaldehyde => 2 H+ + (S)-lactate + NADH
   catalysed by: lactaldehyde dehydrogenase (inhibited by N-ethylmaleimide, iodoacetamide); Caur_2283; NAD+-dependent L-lactaldehyde dehydrogenase; YulA; L-lactaldehyde dehydrogenase; NAD(P)+ L-lactaldehyde dehydrogenase; AldA (needs or is activated by a sulfhydryl group) (inhibited by NADH, iodoacetate, (S)-lactaldehyde, Cu2+)
3. an electron-transfer quinone [plasma membrane] + (S)-lactate => pyruvate + an electron-transfer quinol [plasma membrane]
   catalysed by: LldD [plasma membrane] (needs or is activated by a phospholipid [plasma membrane], FMN [plasma membrane]) (inhibited by 2-hydroxy-3-butynoate [plasma membrane])

Identifier: PWY-5459
